Target: TMCO2
Organism: Homo sapiens
Identifier: Q7Z6W1
Protein name: Transmembrane and coiled-coil domain-containing protein 2

Regulation collected from pathway and interaction resources:
AR (Androgen receptor) regulates transcription of TMCO2 [HTRIdb; PMID 20610535]
FOXP3 (Forkhead box protein P3) regulates transcription of TMCO2 [HTRIdb; PMID 20554955]

Intercellular roles and location: intracellular, transmembrane, transmembrane predicted